# GLS
Type: protein
Organism: Homo sapiens
Identifier: O94925
Protein name: Glutaminase kidney isoform, mitochondrial

Curated causal relations that act on it:
- SIRT5 (NAD-dependent protein deacylase sirtuin-5, mitochondrial) up-regulates the activity of GLS by binding.
  Evidence (PMID 30910998; Homo sapiens, HepG2-N10 cell): Immunoprecipitation assays of interaction between GLS and SIRT5 in HepG2 cells infected with lentivirus containing empty or BAG3 construct. Ectopic BAG3 expression decreases the interaction between GLS and SIRT5. It has been reported that SIRT5 is responsible for desuccinylation of GLS35, immunoprecipitation (IP) was then performed.
- PRKCE (Protein kinase C epsilon type) up-regulates the activity of GLS by phosphorylation at Ser314 (RYVGKEPsGLRFNKL).
  Evidence (PMID 29515166; Homo sapiens, NCI-H1299 cell): PKCε is the kinase that phosphorylates GAC at Ser314.
- JUN (Transcription factor Jun) increases the expression of GLS by transcriptional regulation.
  Evidence (PMID 28111979; Homo sapiens): The transcription factor c-Jun can directly bind to the GLS gene promoter and enhance expression
- MYC (Myc proto-oncogene protein) increases the expression of GLS by transcriptional regulation (indirect).
  Evidence (PMID 19219026; Homo sapiens, B-lymphoma cell line): Here we report that the c-Myc (hereafter referred to as Myc) oncogenic transcription factor, which is known to regulate microRNAs and stimulate cell proliferation, transcriptionally represses miR-23a and miR-23b, resulting in greater expression of their target protein, mitochondrial glutaminase, in human P-493 B lymphoma cells and PC3 prostate cancer cells.
- miR-23a (microRNA) down-regulates the quantity of GLS by post transcriptional regulation.
  Evidence (PMID 20060380; Mus musculus): These results suggest that miR-27a would suppress adipocyte differentiation through targeting PPARgamma and thereby down-regulation of miR-27a might be associated with adipose tissue dysregulation in obesity.
- miR-23b (microRNA) down-regulates the quantity of GLS by post transcriptional regulation.
  Evidence (PMID 21135128; Mus musculus): MiR-130 reduces adipogenesis by repressing PPARγ biosynthesis and suggest that perturbations in this regulation is linked to human obesity.
- PPARG (Peroxisome proliferator-activated receptor gamma) represses the expression of GLS by transcriptional regulation (indirect).
  Evidence (PMID 33754076; Homo sapiens, naive T-lymphocyte): Furthermore, the protein level of the rate-limiting enzyme GLS1 but not GLUD1, GOT1, or GPT2 was consistently reduced by PPARγ agonists